Reaction: pyruvaldehyde:NAD+ oxidoreductase
KEGG reaction R00203
Also called: 2-oxopropanal:NAD+ oxidoreductase

[Equation]
Methylglyoxal + NAD+ + H2O <=> Pyruvate + NADH + H+

[Compounds]
- H2O (C00001, H2O)
- NAD+ (C00003, C21H28N7O14P2)
- NADH (C00004, C21H29N7O14P2)
- Pyruvate (C00022, C3H4O3)
- H+ (C00080, H)
- Methylglyoxal (C00546, C3H4O2)

[Substrate-product pairs]
- NAD+ / NADH (RC00001)
- Pyruvate / Methylglyoxal (RC00104)

[Pathways]
- Pyruvate metabolism (map00620)
- Metabolic pathways (map01100)

[Enzymes]
- lactaldehyde dehydrogenase (EC 1.2.1.22)
- 2-oxoaldehyde dehydrogenase (NAD+) (EC 1.2.1.23)

[Orthologs]
- lactaldehyde dehydrogenase / glycolaldehyde dehydrogenase (aldA, K07248): E. coli aldA

[Cross-references]
- RHEA: 52007
